ACOT2
Type: protein
Organism: Homo sapiens
Identifier: P49753
Protein name: Acyl-coenzyme A thioesterase 2, mitochondrial

Curated causal relations that act on it:
1. TFEB (Transcription factor EB) increases the expression of ACOT2 by transcriptional regulation (indirect).
  Evidence (PMID 33176151): Among the differentially expressed genes, we detected upregulation of known targets in TFEB-WT and TFEB-nuc cells (Figure 2B; Tables S1 and S2), including genes functioning in lysosomal and autophagy pathways Using quantitative PCR (qPCR), we validated expression patterns observed by RNA sequencing for selected genes (CTSD, SQSTM1, MCOLN1, IL33, FAP, GPNMB, IFI30, FOLR1, and G0S2)